Phosphatidylethanolamine biosynthesis in Pelodictyon phaeoclathratiforme (strain DSM 5477 / BU-1)

Class: Phospholipid metabolism

Sub-pathway: phosphatidylethanolamine from CDP-diacylglycerol
Step 2 of 2: Phosphatidylserine decarboxylase proenzyme, gene psd (Ppha_0703), UniProt B4SE07, EC 4.1.1.65
  a 1,2-diacyl-sn-glycero-3-phospho-L-serine + H(+) = a 1,2-diacyl-sn-glycero-3-phosphoethanolamine + CO2 [RHEA:20828]
  Cofactors: pyruvate
  Location: Cell membrane; Peripheral membrane protein
  Function: Catalyzes the formation of phosphatidylethanolamine (PtdEtn) from phosphatidylserine (PtdSer).
  Evidence for the pathway: by sequence model
